Reaction: H(+) + (2E,6E)-farnesoate + O2 + NADPH = juvenile hormone III carboxylate + NADP(+) + H2O
Mass and charge balanced.
Compounds:
- H(+) (MNXM1; mnx:PROTON), H, charge 1, SMILES [H+]
- (2E,6E)-farnesoate (MNXM735429; chebi:83276), C15H23O2, charge -1, SMILES CC(C)=CCC/C(C)=C/CC/C(C)=C/C(=O)[O-]
- O2 (MNXM735438; chebi:15379), O2, charge 0, SMILES O=O
- NADPH (MNXM738702; chebi:57783), C21H26N7O17P3, charge -4, SMILES NC(=O)C1=CN([C@@H]2O[C@H](COP(=O)([O-])OP(=O)([O-])OC[C@H]3O[C@@H](N4C=NC5=C4N=CN=C5N)[C@H](OP(=O)([O-])[O-])[C@@H]3O)[C@@H](O)[C@H]2O)C=CC1
- juvenile hormone III carboxylate (MNXM3627; chebi:83274), C15H23O3, charge -1, SMILES C/C(=C\C(=O)[O-])CC/C=C(\C)CC[C@H]1OC1(C)C
- NADP(+) (MNXM5; chebi:58349), C21H25N7O17P3, charge -3, SMILES NC(=O)C1=CC=C[N+]([C@@H]2O[C@H](COP(=O)([O-])OP(=O)([O-])OC[C@H]3O[C@@H](N4C=NC5=C4N=CN=C5N)[C@H](OP(=O)([O-])[O-])[C@@H]3O)[C@@H](O)[C@H]2O)=C1
- H2O (WATER; mnx:WATER), H2O, charge 0, SMILES [H]O[H]

The same reaction in each source database:
- ModelSEED: NADPH + O2 + H+ + Farnesoic acid = H2O + NADP + Juvenile hormone III acid

Names: RXN-11770.c
EC numbers: 1.14.13.-
Source identifiers: ModelSEED rxn22125
MetaNetX MNXR176159
